EC 2.4.2 (BRENDA)
BRENDA pathways: glutamate and glutamine metabolism; histidine metabolism
KEGG pathways: Alanine, aspartate and glutamate metabolism; Biosynthesis of secondary metabolites; Histidine metabolism; Nicotinate and nicotinamide metabolism
MetaCyc pathways: L-asparagine biosynthesis III (tRNA-dependent); L-citrulline biosynthesis; L-glutamate biosynthesis I; L-glutamine degradation I; L-histidine biosynthesis; NAD salvage (plants); alpha-dystroglycan glycosylation; alpha-tomatine biosynthesis; ammonia assimilation cycle III; anthocyanidin modification (Arabidopsis); gentamicin biosynthesis; glutaminyl-tRNAgln biosynthesis via transamidation; paromomycin biosynthesis; tetrahydromethanopterin biosynthesis; toyocamycin biosynthesis; type I lipoteichoic acid biosynthesis (S. aureus); xylan biosynthesis